TFIP11 (tuftelin interacting protein 11)
Signalling relations curated in SPIKE. Organism: Homo sapiens.

Interacts with: CXXC1 (IP) [PMID 16713569]; DISC1 (Y2H) [PMID 17145710]; HGS (IP) [PMID 16713569]; PSMC5 (IP) [PMID 16713569]